N,N-didesmethyl-4-hydroxytamoxifen
Homo sapiens, Comparative Toxicogenomics Database, MeSH C574385

N,N-didesmethyl-4-hydroxytamoxifen results in decreased activity of protein:
- CYP2C19, CYP2C8, CYP2C9 (PMID 29285606)

Interactions in context:
- CYP19A1 protein results in increased metabolism of N,N-didesmethyl-4-hydroxytamoxifen (PMID 29285606)
- [CYP19A1 protein results in increased metabolism of N,N-didesmethyl-4-hydroxytamoxifen] which results in increased abundance of N,N-didesmethyl-4-hydroxytamoxifen (PMID 29285606)
- CYP1A1 protein results in increased metabolism of N,N-didesmethyl-4-hydroxytamoxifen (PMID 29285606)
- [CYP1A1 protein results in increased metabolism of N,N-didesmethyl-4-hydroxytamoxifen] which results in increased abundance of N,N-didesmethyl-4-hydroxytamoxifen (PMID 29285606)
- CYP1A2 protein results in increased metabolism of N,N-didesmethyl-4-hydroxytamoxifen (PMID 29285606)
- [CYP1A2 protein results in increased metabolism of N,N-didesmethyl-4-hydroxytamoxifen] which results in increased abundance of N,N-didesmethyl-4-hydroxytamoxifen (PMID 29285606)
- CYP2A6 protein results in increased metabolism of N,N-didesmethyl-4-hydroxytamoxifen (PMID 29285606)
- [CYP2A6 protein results in increased metabolism of N,N-didesmethyl-4-hydroxytamoxifen] which results in increased abundance of N,N-didesmethyl-4-hydroxytamoxifen (PMID 29285606)
- CYP2B6 protein results in increased metabolism of N,N-didesmethyl-4-hydroxytamoxifen (PMID 29285606)
- [CYP2B6 protein results in increased metabolism of N,N-didesmethyl-4-hydroxytamoxifen] which results in increased abundance of N,N-didesmethyl-4-hydroxytamoxifen (PMID 29285606)
- CYP2C19 protein results in increased metabolism of N,N-didesmethyl-4-hydroxytamoxifen (PMID 29285606)
- [CYP2C19 protein results in increased metabolism of N,N-didesmethyl-4-hydroxytamoxifen] which results in increased abundance of N,N-didesmethyl-4-hydroxytamoxifen (PMID 29285606)
- CYP2C8 protein results in increased metabolism of N,N-didesmethyl-4-hydroxytamoxifen (PMID 29285606)
- [CYP2C8 protein results in increased metabolism of N,N-didesmethyl-4-hydroxytamoxifen] which results in increased abundance of N,N-didesmethyl-4-hydroxytamoxifen (PMID 29285606)
- CYP2C9 protein results in increased metabolism of N,N-didesmethyl-4-hydroxytamoxifen (PMID 29285606)
- [CYP2C9 protein results in increased metabolism of N,N-didesmethyl-4-hydroxytamoxifen] which results in increased abundance of N,N-didesmethyl-4-hydroxytamoxifen (PMID 29285606)
- CYP2D6 protein results in increased metabolism of N,N-didesmethyl-4-hydroxytamoxifen (PMID 29285606)
- [CYP2D6 protein results in increased metabolism of N,N-didesmethyl-4-hydroxytamoxifen] which results in increased abundance of N,N-didesmethyl-4-hydroxytamoxifen (PMID 29285606)
- CYP3A4 protein results in increased metabolism of N,N-didesmethyl-4-hydroxytamoxifen (PMID 29285606)
- [CYP3A4 protein results in increased metabolism of N,N-didesmethyl-4-hydroxytamoxifen] which results in increased abundance of N,N-didesmethyl-4-hydroxytamoxifen (PMID 29285606)
- CYP3A5 protein results in increased metabolism of N,N-didesmethyl-4-hydroxytamoxifen (PMID 29285606)
- [CYP3A5 protein results in increased metabolism of N,N-didesmethyl-4-hydroxytamoxifen] which results in increased abundance of N,N-didesmethyl-4-hydroxytamoxifen (PMID 29285606)
